Organism: Paenarthrobacter aurescens (strain TC1)

Member: Pup--protein ligase, gene pafA (AAur_2179), UniProt A1R6Q9, EC 6.3.1.19
  ATP + [prokaryotic ubiquitin-like protein]-L-glutamate + [protein]-L-lysine = ADP + phosphate + N(6)-([prokaryotic ubiquitin-like protein]-gamma-L-glutamyl)-[protein]-L-lysine.
  Evidence for the pathway: by sequence model

Pathway: protein pupylation (protein modification) in Paenarthrobacter aurescens (strain TC1).
